Kinetic measurements of one enzymatic reaction (part 5 of 6)
Saccharomyces cerevisiae: 6-phosphofructokinase (EC 2.7.1.11), PFK1 (P16861).
  ATP + D-Fructose 6-phosphate => D-Fructose 1,6-bisphosphate + ADP; rate law Michaelis-Menten; recombinant; pH 6.5, 30 °C; concentration(ATP) 0.001 M, concentration(D-Fructose 6-phosphate) 0 to 0.003 M, concentration(unknown compound) 6.77e-09 M, kcat 3.117 ± 0.05644 s^-1, Km(D-Fructose 6-phosphate) 0.0004378 ± 2.712e-05 M
Saccharomyces cerevisiae: 6-phosphofructokinase (EC 2.7.1.11), PFK1 (P16861), PFK2 (P16862).
  ATP + D-Fructose 6-phosphate => ADP + D-Fructose 1,6-bisphosphate; Km(D-Fructose 1,6-bisphosphate) 0.000111 M, Km(D-Fructose 2,6-bisphosphate) 6.82e-07 M, unknown 0.0845, Keq 800, Km(ADP) 0.001 M, concentration(D-Fructose 6-phosphate) 0.0002354 M, unknown 5.12, concentration(D-Fructose 1,6-bisphosphate) 0.004583 M, unknown(D-Fructose 1,6-bisphosphate) 0.397, Km(ATP) 0.00071 M, kcat 209.6 s^-1, concentration(D-Fructose 2,6-bisphosphate) 3e-06 M, concentration(unknown compound) 4.679e-05 M, unknown(D-Fructose 2,6-bisphosphate) 0.0174, unknown 0.66, Km(D-Fructose 6-phosphate) 0.0001 M, unknown(ATP) 3, Km(AMP) 9.95e-05 M, concentration(ATP) 0.00429 M, concentration(ADP) 0.00129 M, unknown(ATP) 100, Ki(ATP) 0.00065 M, concentration(AMP) 0.00044 M, concentration(unknown compound) 3.904e-05 M
Saccharomyces cerevisiae: 6-phosphofructokinase (EC 2.7.1.11), PFK1 (P16861), PFK2 (P16862). Source: Measuring enzyme activities under standardized in vivo-like conditions for systems biology (PMID 20067525).
  D-Fructose 6-phosphate + ATP => ADP + D-Fructose 1,6-bisphosphate; Vmax 1.15e-05 ± 1.667e-06 mol s^-1 g^-1, concentration(ATP) 0.0005 M, concentration(D-Fructose 6-phosphate) 0.00025 M
  ATP + D-Fructose 6-phosphate => ADP + D-Fructose 1,6-bisphosphate; concentration(ATP) 0.0005 M, Vmax 1.333e-05 ± 1.667e-06 mol s^-1 g^-1, Vmax 4.167e-06 ± 0 mol s^-1 g^-1, concentration(D-Fructose 6-phosphate) 0.00025 to 0.01 M
Saccharomyces cerevisiae: 6-phosphofructokinase (EC 2.7.1.11), PFK1 (P16861), PFK2 (P16862). Source: A model of yeast glycolysis based on a consistent kinetic characterisation of all its enzymes (PMID 23831062).
  D-Fructose 6-phosphate + ATP => D-Fructose 1,6-bisphosphate + ADP; rate law Michaelis-Menten; recombinant; pH 6.5, 30 °C; concentration(ATP) 0.001 M, kcat 210 ± 3.78 s^-1, concentration(D-Fructose 6-phosphate) 0 to 0.003 M
Saccharomyces cerevisiae: 6-phosphofructokinase (EC 2.7.1.11), PFK1 (P16861), PFK2 (P16862). Source: A new regulatory principle for in vivo biochemistry: pleiotropic low affinity regulation by the adenine nucleotides--illustrated for the glycolytic enzymes of Saccharomyces cerevisiae (PMID 23856461).
  D-Fructose 6-phosphate + ATP => D-Fructose 1,6-bisphosphate + ADP; activated by AMP; Vmax 1.95e-05 ± 1.667e-06 mol s^-1 g^-1, concentration(D-Fructose 6-phosphate) 0.002 M, concentration(AMP) 0.002 M, concentration(ATP) 0.001 M
Saccharomyces cerevisiae: 6-phosphofructokinase (EC 2.7.1.11), PFK1 (P16861), PFK2 (P16862). Source: Studies on the regulation of yeast phosphofructo-1-kinase: its role in aerobic and anaerobic glycolysis (PMID 2937446).
  ATP + D-Fructose 6-phosphate => D-Fructose 1,6-bisphosphate + ADP; activated by D-Fructose 2,6-bisphosphate, AMP, Phosphate; concentration(D-Fructose 6-phosphate) 0 to 0.0059 M, S_half(D-Fructose 6-phosphate) 0.00012 M, concentration(D-Fructose 1,6-bisphosphate) 0.0031 M, rate const. 0.001353 l g^-1 s^-1, concentration(D-Fructose 2,6-bisphosphate) 0.0032 M, concentration(Phosphate) 0.01 M, concentration(ATP) 0.0028 M, concentration(AMP) 0.00016 M, Vmax 5.833e-07 mol s^-1 g^-1
  ATP + D-Fructose 6-phosphate => D-Fructose 1,6-bisphosphate + ADP; activated by Phosphate, AMP, D-Fructose 2,6-bisphosphate; Vmax 3.833e-07 mol s^-1 g^-1, concentration(Phosphate) 0.004 M, concentration(AMP) 2.5e-05 M, concentration(D-Fructose 2,6-bisphosphate) 6e-07 M, concentration(D-Fructose 1,6-bisphosphate) 0.0042 M, S_half(D-Fructose 6-phosphate) 0.00096 M, rate const. 0.0002367 l g^-1 s^-1, concentration(ATP) 0.0036 M, concentration(D-Fructose 6-phosphate) 0 to 0.0059 M
Saccharomyces cerevisiae: 6-phosphofructokinase (EC 2.7.1.11), PFK1 (P16861), PFK2 (P16862). Source: Similarity of activation of yeast phosphofructokinase by AMP and fructose-2,6-bisphosphate (PMID 6219673).
  D-Fructose 6-phosphate + ATP => D-Fructose 1,6-bisphosphate + ADP; cofactor Mg2+; rate law Hill Cooperativity; pH 6.6, 25 °C; concentration(D-Fructose 6-phosphate) 0 to 0.003 M, S_half(D-Fructose 6-phosphate) 0.00096 M, concentration(ATP) 0.0003 M, Vmax 4.85e-05 katal l^-1, Hill coefficient(D-Fructose 6-phosphate) 2.6
  ATP + D-Fructose 6-phosphate => D-Fructose 1,6-bisphosphate + ADP; cofactor Mg2+; rate law Hill Cooperativity; pH 6.6, 25 °C; Hill coefficient(D-Fructose 6-phosphate) 2.8, S_half(D-Fructose 6-phosphate) 0.00165 M, concentration(D-Fructose 6-phosphate) 0 to 0.003 M, concentration(ATP) 0.003 M, Vmax 3.767e-05 katal l^-1
  ATP + D-Fructose 6-phosphate => ADP + D-Fructose 1,6-bisphosphate; activated by D-Fructose 2,6-bisphosphate; cofactor Mg2+; rate law Hill Cooperativity; pH 6.6, 25 °C; concentration(D-Fructose 6-phosphate) 0 to 0.003 M, concentration(ATP) 0.0003 M, Vmax 0.0001035 katal l^-1, Hill coefficient(D-Fructose 6-phosphate) 1.7, concentration(D-Fructose 2,6-bisphosphate) 2e-05 M, S_half(D-Fructose 6-phosphate) 8e-05 M
  ATP + D-Fructose 6-phosphate => D-Fructose 1,6-bisphosphate + ADP; activated by D-Fructose 2,6-bisphosphate; cofactor Mg2+; rate law Hill Cooperativity; pH 6.6, 25 °C; Hill coefficient(D-Fructose 6-phosphate) 1.7, Vmax 0.0001188 katal l^-1, S_half(D-Fructose 6-phosphate) 0.00011 M, concentration(ATP) 0.003 M, concentration(D-Fructose 2,6-bisphosphate) 2e-05 M, concentration(D-Fructose 6-phosphate) 0 to 0.003 M
  D-Fructose 6-phosphate + ATP => D-Fructose 1,6-bisphosphate + ADP; cofactor Mg2+; rate law Allosteric symmetry model (Monod, Wyman, Changeux); pH 6.6, 25 °C; Vmax 0.0001132 katal l^-1, concentration(D-Fructose 6-phosphate) 0.0003 M, concentration(ATP) 0 to 0.003 M, unknown 4.76, Hill coefficient(ATP) 8, S_half(ATP) 3e-05 M, S_half(ATP) 0.00054 M, S_half(ATP) 0.00026 M
  ATP + D-Fructose 6-phosphate => D-Fructose 1,6-bisphosphate + ADP; cofactor Mg2+; rate law Allosteric symmetry model (Monod, Wyman, Changeux); pH 6.6, 25 °C; concentration(ATP) 0 to 0.003 M, S_half(ATP) 3e-05 M, S_half(ATP) 0.00043 M, Vmax 0.0001323 katal l^-1, concentration(D-Fructose 6-phosphate) 0.003 M, unknown 0.39, S_half(ATP) 0.00024 M, Hill coefficient(ATP) 8
  D-Fructose 6-phosphate + ATP => D-Fructose 1,6-bisphosphate + ADP; activated by AMP; cofactor Mg2+; rate law Allosteric symmetry model (Monod, Wyman, Changeux); pH 6.6, 25 °C; concentration(D-Fructose 6-phosphate) 0.003 M, S_half(ATP) 0.00048 M, S_half(ATP) 0.0003 M, Vmax 0.0001362 katal l^-1, unknown 0.02, S_half(ATP) 3e-05 M, concentration(ATP) 0 to 0.003 M, concentration(AMP) 0.001 M, Hill coefficient(ATP) 8
  D-Fructose 6-phosphate + ATP => ADP + D-Fructose 1,6-bisphosphate; activated by AMP; cofactor Mg2+; rate law Allosteric symmetry model (Monod, Wyman, Changeux); pH 6.6, 25 °C; unknown 0.52, S_half(ATP) 0.00027 M, concentration(D-Fructose 6-phosphate) 0.0003 M, concentration(ATP) 0 to 0.003 M, Vmax 0.0001033 katal l^-1, S_half(ATP) 0.00051 M, concentration(AMP) 0.001 M, S_half(ATP) 3e-05 M, Hill coefficient(ATP) 8
  D-Fructose 6-phosphate + ATP => D-Fructose 1,6-bisphosphate + ADP; activated by D-Fructose 2,6-bisphosphate; cofactor Mg2+; rate law Allosteric symmetry model (Monod, Wyman, Changeux); pH 6.6, 25 °C; concentration(D-Fructose 2,6-bisphosphate) 2e-05 M, S_half(ATP) 0.00048 M, unknown 0.02, Hill coefficient(ATP) 8, S_half(ATP) 3e-05 M, concentration(D-Fructose 6-phosphate) 0.003 M, Vmax 0.000135 katal l^-1, concentration(ATP) 0 to 0.003 M, S_half(ATP) 0.00031 M
  ATP + D-Fructose 6-phosphate => D-Fructose 1,6-bisphosphate + ADP; activated by AMP; cofactor Mg2+; rate law Hill Cooperativity; pH 6.6, 25 °C; concentration(ATP) 0.0003 M, Vmax 3.017e-05 katal l^-1, S_half(AMP) 0.00014 M, Vmax 3e-06 katal l^-1, Hill coefficient(AMP) 1.1, concentration(D-Fructose 6-phosphate) 0.0003 M, concentration(AMP) 0 to 0.002 M
  D-Fructose 6-phosphate + ATP => ADP + D-Fructose 1,6-bisphosphate; activated by D-Fructose 2,6-bisphosphate; cofactor Mg2+; rate law Hill Cooperativity; pH 6.6, 25 °C; S_half(D-Fructose 2,6-bisphosphate) 6e-07 M, Hill coefficient(D-Fructose 2,6-bisphosphate) 1, Vmax 9.367e-05 katal l^-1, concentration(ATP) 0.0003 M, concentration(D-Fructose 6-phosphate) 0.0003 M, concentration(D-Fructose 2,6-bisphosphate) 0 to 1e-05 M, Vmax 3e-06 katal l^-1
  ATP + D-Fructose 6-phosphate => D-Fructose 1,6-bisphosphate + ADP; activated by AMP; cofactor Mg2+; rate law Hill Cooperativity; pH 6.6, 25 °C; S_half(AMP) 0.00052 M, concentration(D-Fructose 6-phosphate) 0.0003 M, Hill coefficient(AMP) 1.2, Vmax 1.833e-06 katal l^-1, concentration(ATP) 0.003 M, Vmax 2.583e-05 katal l^-1, concentration(AMP) 0 to 0.002 M
  ATP + D-Fructose 6-phosphate => ADP + D-Fructose 1,6-bisphosphate; activated by D-Fructose 2,6-bisphosphate; cofactor Mg2+; rate law Hill Cooperativity; pH 6.6, 25 °C; Vmax 1.833e-06 katal l^-1, Vmax 3.95e-05 katal l^-1, concentration(ATP) 0.003 M, S_half(D-Fructose 2,6-bisphosphate) 1.65e-06 M, Hill coefficient(D-Fructose 2,6-bisphosphate) 1.5, concentration(D-Fructose 6-phosphate) 0.0003 M, concentration(D-Fructose 2,6-bisphosphate) 0 to 1e-05 M
Saccharomyces cerevisiae: 6-phosphofructokinase (EC 2.7.1.11), PFK1 (P16861), PFK2 (P16862), PFK1 (P16861). Source: Effects of fructose 1,6-bisphosphate on the activation of yeast phosphofructokinase by fructose 2,6-bisphosphate and AMP (PMID 2932160).
  ATP + D-Fructose 6-phosphate => ADP + D-Fructose 1,6-bisphosphate; activated by D-Fructose 2,6-bisphosphate; concentration(Phosphate) 0.025 M, concentration(ATP) 0.003 M, concentration(D-Fructose 6-phosphate) 0.0003 M, concentration(D-Fructose 2,6-bisphosphate) 2e-05 M, IC50(D-Fructose 1,6-bisphosphate) 0.0005 M, concentration(D-Fructose 1,6-bisphosphate) 0 to 0.01 M
Saccharomyces cerevisiae: 6-phosphofructokinase (EC 2.7.1.11), PFK1 (P16861), PFK2 (P16862), PFK2 (P16862). Source: Effects of fructose 1,6-bisphosphate on the activation of yeast phosphofructokinase by fructose 2,6-bisphosphate and AMP (PMID 2932160).
  ATP + D-Fructose 6-phosphate => D-Fructose 1,6-bisphosphate + ADP; activated by D-Fructose 2,6-bisphosphate; concentration(D-Fructose 1,6-bisphosphate) 0 to 0.01 M, concentration(ATP) 0.003 M, concentration(D-Fructose 6-phosphate) 0.0003 M, concentration(D-Fructose 2,6-bisphosphate) 2e-05 M, IC50(D-Fructose 1,6-bisphosphate) 0.001 M
  ATP + D-Fructose 6-phosphate => D-Fructose 1,6-bisphosphate + ADP; activated by Phosphate, D-Fructose 2,6-bisphosphate; concentration(ATP) 0.003 M, S_half(D-Fructose 6-phosphate) 0.00014 M, concentration(Phosphate) 0.025 M, concentration(D-Fructose 2,6-bisphosphate) 0 to 2e-05 M, concentration(D-Fructose 6-phosphate) 0 to 0.003 M, Vmax 0.0001163 katal l^-1
  D-Fructose 6-phosphate + ATP => D-Fructose 1,6-bisphosphate + ADP; activated by D-Fructose 2,6-bisphosphate; S_half(D-Fructose 6-phosphate) 0.00074 M, concentration(D-Fructose 6-phosphate) 0 to 0.003 M, Vmax 6.833e-05 katal l^-1, concentration(D-Fructose 2,6-bisphosphate) 0 to 2e-05 M, concentration(ATP) 0.003 M
Saccharomyces pastorianus: 6-phosphofructokinase (EC 2.7.1.11). Source: Interaction of D-fructose and fructose 1-phosphate with yeast phosphofructokinase and its influence on glycolytic oscillations (PMID 152653).
  D-Fructose 6-phosphate + ATP => ADP + D-Fructose 1,6-bisphosphate; rate law Random sequential; pH 7.4, 25 °C; concentration(D-Fructose 6-phosphate) 0.0002 to 0.001 M, Km(ATP) 2.5e-05 M, concentration(ATP) 0 to 0.0001 M, Km(D-Fructose 6-phosphate) 0.00026 M
  D-Fructose 6-phosphate + ATP => ADP + D-Fructose 1,6-bisphosphate; inhibited by D-Fructose 1-phosphate; rate law Competitive inhibition; pH 7.4, 25 °C; concentration(D-Fructose 6-phosphate) 0.0001 M, Ki(D-Fructose 1-phosphate) 0.0025 M, concentration(D-Fructose 1-phosphate) 0 to 0.004 M, concentration(ATP) 5e-05 to 0.00015 M
  ATP + D-Fructose 6-phosphate => ADP + D-Fructose 1,6-bisphosphate; rate law Hill Cooperativity; pH 7.4, 25 °C; concentration(D-Fructose 6-phosphate) 0.0002 to 0.001 M, Hill coefficient(D-Fructose 6-phosphate) 2.6, concentration(ATP) 0.0001 M
  D-Fructose 6-phosphate + ATP => ADP + D-Fructose 1,6-bisphosphate; inhibited by D-Fructose; rate law Hill Cooperativity; pH 7.4, 25 °C; concentration(D-Fructose 6-phosphate) 0.0002 to 0.001 M, Hill coefficient(D-Fructose 6-phosphate) 1.3, concentration(D-Fructose) 0.0003 M, concentration(ATP) 0.0001 M
  D-Fructose 6-phosphate + ATP => ADP + D-Fructose 1,6-bisphosphate; inhibited by D-Fructose; rate law Hill Cooperativity; pH 7.4, 25 °C; Hill coefficient(D-Fructose 6-phosphate) 1, concentration(D-Fructose) 0.0006 M, concentration(ATP) 0.0001 M, concentration(D-Fructose 6-phosphate) 0.0002 to 0.001 M
  D-Fructose 6-phosphate + ATP => ADP + D-Fructose 1,6-bisphosphate; rate law Hill Cooperativity; pH 7.4, 25 °C; concentration(ATP) 0.0001 M, Hill coefficient(D-Fructose 6-phosphate) 1.3, concentration(D-Fructose 6-phosphate) 5e-05 to 0.0005 M
  D-Fructose 6-phosphate + ATP => D-Fructose 1,6-bisphosphate + ADP; inhibited by D-Fructose 1-phosphate; rate law Hill Cooperativity; pH 7.4, 25 °C; Hill coefficient(D-Fructose 6-phosphate) 0.4 to 0.9, concentration(ATP) 0.0001 M, concentration(D-Fructose 1-phosphate) 0.002 M, concentration(D-Fructose 6-phosphate) 5e-05 to 0.0005 M
  ATP + D-Fructose 6-phosphate => ADP + D-Fructose 1,6-bisphosphate; inhibited by D-Fructose 1-phosphate; rate law Hill Cooperativity; pH 7.4, 25 °C; Hill coefficient(D-Fructose 6-phosphate) 0.9, concentration(ATP) 0.0001 M, concentration(D-Fructose 1-phosphate) 0.004 M, concentration(D-Fructose 6-phosphate) 5e-05 to 0.0005 M
  ATP + D-Fructose 6-phosphate => ADP + D-Fructose 1,6-bisphosphate; inhibited by D-Fructose 1-phosphate; rate law Hill Cooperativity; pH 7.4, 25 °C; concentration(D-Fructose 1-phosphate) 0.01 M, Hill coefficient(D-Fructose 6-phosphate) 0.9, concentration(ATP) 0.0001 M, concentration(D-Fructose 6-phosphate) 5e-05 to 0.0005 M
Saccharum officinarum: 6-phosphofructokinase (EC 2.7.1.11). Source: Analysis of sucrose accumulation in the sugar cane culm on the basis of in vitro kinetic data (PMID 11513743).
  D-Fructose 6-phosphate + ATP => ADP + D-Fructose 1,6-bisphosphate; tissue stem; rate law Michaelis-Menten; Vmax 1.667e-06 M s^-1, concentration(D-Fructose 6-phosphate) 0.001 M, volume 1 l, Km(D-Fructose 6-phosphate) 0.0002 M
Schistosoma mansoni: 6-phosphofructokinase (EC 2.7.1.11), PFK (Q27778). Source: Enzymatic differences between hycanthone-resistant and sensitive strains of Schistosoma mansoni (PMID 2957147).
  ATP + D-Fructose 6-phosphate => D-Fructose 1,6-bisphosphate + ADP; inhibited by Hycanthone; rate law Noncompetitive inhibition; pH 7, 25 °C; concentration(Hycanthone) 0.0002 M, Km(D-Fructose 6-phosphate) 0.0012 M, Ki(Hycanthone) 0.00021 M, concentration(ATP) 0.003 M
  D-Fructose 6-phosphate + ATP => ADP + D-Fructose 1,6-bisphosphate; inhibited by Hycanthone; rate law Noncompetitive inhibition; pH 7, 25 °C; Km(D-Fructose 6-phosphate) 0.0044 M, concentration(Hycanthone) 0.0002 M, concentration(ATP) 0.003 M, Ki(Hycanthone) 0.0006 M
  D-Fructose 6-phosphate + ATP => D-Fructose 1,6-bisphosphate + ADP; inhibited by Hycanthone; rate law Hill Cooperativity; pH 7, 25 °C; concentration(ATP) 0.003 M, Hill coefficient(D-Fructose 6-phosphate) 3.8, Hill constant(D-Fructose 6-phosphate) 3.8e-06 M
  ATP + D-Fructose 6-phosphate => D-Fructose 1,6-bisphosphate + ADP; inhibited by Hycanthone; rate law Hill Cooperativity; pH 7, 25 °C; Hill coefficient(D-Fructose 6-phosphate) 2, Hill constant(D-Fructose 6-phosphate) 0.00052 M, concentration(ATP) 0.003 M
  ATP + D-Fructose 6-phosphate => D-Fructose 1,6-bisphosphate + ADP; inhibited by Hycanthone; rate law Hill Cooperativity; pH 7, 25 °C; Hill constant(D-Fructose 6-phosphate) 7.6e-07 M, concentration(ATP) 0.003 M, concentration(Hycanthone) 0.0002 M, Hill coefficient(D-Fructose 6-phosphate) 3.7
  ATP + D-Fructose 6-phosphate => D-Fructose 1,6-bisphosphate + ADP; inhibited by Hycanthone; rate law Hill Cooperativity; pH 7, 25 °C; Hill coefficient(D-Fructose 6-phosphate) 3.8, concentration(Hycanthone) 0.0002 M, concentration(ATP) 0.003 M, Hill constant(D-Fructose 6-phosphate) 1.9e-06 M
  ATP + D-Fructose 6-phosphate => D-Fructose 1,6-bisphosphate + ADP; inhibited by Hycanthone; rate law Noncompetitive inhibition; pH 7, 25 °C; concentration(Hycanthone) 0.0002 M, concentration(ATP) 0.003 M, Km(D-Fructose 6-phosphate) 0.0052 M
Schizosaccharomyces pombe: 6-phosphofructokinase (EC 2.7.1.11), pfk1 (O42938). Source: Purification, molecular and kinetic characterization of phosphofructokinase-1 from the yeast Schizosaccharomyces pombe: evidence for an unusual subunit composition (PMID 11015725).
  D-Fructose 6-phosphate + ATP => D-Fructose 1,6-bisphosphate + ADP; rate law Hill Cooperativity; recombinant; pH 7.2, 25 °C; S_half(D-Fructose 6-phosphate) 0.000634 ± 3e-05 M, Hill coefficient(D-Fructose 6-phosphate) 1.61 ± 0.09, concentration(D-Fructose 6-phosphate) 0 to 0.004 M, Vmax 0.0002833 ± 0.000125 M s^-1, concentration(ATP) 0.0045 M
  D-Fructose 6-phosphate + ATP => ADP + D-Fructose 1,6-bisphosphate; activated by Fructose 2,6-bisphosphate; rate law Hill Cooperativity; recombinant; pH 7.2, 25 °C; Vmax 0.005117 ± 9.167e-05 M s^-1, concentration(D-Fructose 6-phosphate) 0 to 0.004 M, concentration(Fructose 2,6-bisphosphate) 2.6e-06 M, Hill coefficient(D-Fructose 6-phosphate) 1.6 ± 0.09, S_half(D-Fructose 6-phosphate) 0.00017 ± 6e-05 M, concentration(ATP) 0.0045 M
  ATP + D-Fructose 6-phosphate => D-Fructose 1,6-bisphosphate + ADP; activated by AMP; rate law Hill Cooperativity; recombinant; pH 7.2, 25 °C; Hill coefficient(AMP) 0.88 ± 0.16, S_half(AMP) 0.00056 ± 1.6e-05 M, Vmax 0.0002833 ± 0.000125 M s^-1, concentration(D-Fructose 6-phosphate) 0.00034 M, concentration(AMP) 0 to 0.007 M, Vmax 0.005667 ± 0.0003333 M s^-1, concentration(ATP) 0.0035 M
  D-Fructose 6-phosphate + ATP => D-Fructose 1,6-bisphosphate + ADP; activated by Fructose 2,6-bisphosphate; rate law Hill Cooperativity; recombinant; pH 7.2, 25 °C; Vmax 0.0002833 ± 0.000125 M s^-1, Hill coefficient(Fructose 2,6-bisphosphate) 1.67 ± 0.16, S_half(Fructose 2,6-bisphosphate) 0.00023 ± 1.4e-05 M, concentration(Fructose 2,6-bisphosphate) 0 to 0.007 M, Vmax 0.005367 ± 9.167e-05 M s^-1, concentration(D-Fructose 6-phosphate) 0.00034 M, concentration(ATP) 0.0035 M
  ATP + D-Fructose 6-phosphate => D-Fructose 1,6-bisphosphate + ADP; activated by AMP; rate law Hill Cooperativity; recombinant; pH 7.2, 25 °C; Hill coefficient(D-Fructose 6-phosphate) 1.6 ± 0.09, concentration(D-Fructose 6-phosphate) 0 to 0.004 M, S_half(D-Fructose 6-phosphate) 0.00031 M, concentration(ATP) 0.0045 M
  D-Fructose 6-phosphate + ATP => D-Fructose 1,6-bisphosphate + ADP; activated by Fructose 2,6-bisphosphate; rate law Michaelis-Menten; recombinant; pH 7.2, 25 °C; concentration(Fructose 2,6-bisphosphate) 2.6e-06 M, Km(ATP) 2.7e-05 M, Vmax 0.004383 M s^-1, concentration(ATP) 0 to 0.006 M
  D-Fructose 6-phosphate + ATP => D-Fructose 1,6-bisphosphate + ADP; activated by Fructose 2,6-bisphosphate; rate law Allosteric activation; recombinant; pH 7.2, 25 °C; Km(ATP) 2.5e-05 ± 3e-06 M, unknown 0.18 ± 0.04, concentration(D-Fructose 6-phosphate) 0.00034 M, Km(ATP) 4.1e-05 ± 1e-05 M, concentration(ATP) 0 to 0.006 M, Vmax 0.004333 ± 6.667e-05 M s^-1, concentration(Fructose 2,6-bisphosphate) 2.6e-06 M, unknown 0.257 ± 0.03, Km(Fructose 2,6-bisphosphate) 0.00044 ± 7e-05 M
Selenastrum minutum: 6-phosphofructokinase (EC 2.7.1.11). Source: Molecular, Kinetic, and Immunological Properties of the 6-Phosphofructokinase from the Green Alga Selenastrum minutum: Activation during Biosynthetic Carbon Flow (PMID 16667595).
  D-Fructose 6-phosphate + ATP => ADP + D-Fructose 1,6-bisphosphate; activated by Phosphate; cofactor Mg2+; pH 7.2, 20 °C; concentration(Phosphate) 0.005 M, concentration(ATP) 0.0005 M, Km(Mg2+) 0.0005 ± 3.5e-05 M, concentration(D-Fructose 6-phosphate) 0 to 0.005 M, concentration(Mg2+) 0.005 M
  ATP + D-Fructose 6-phosphate => ADP + D-Fructose 1,6-bisphosphate; cofactor Mg2+; rate law Hill Cooperativity; pH 6.5, 20 °C; concentration(Mg2+) 0.002 M, Vmax 0.001 ± 8.333e-05 mol s^-1 g^-1, concentration(D-Fructose 6-phosphate) 0 to 0.005 M, Hill coefficient(D-Fructose 6-phosphate) 2, concentration(ATP) 0.0005 M, S_half(D-Fructose 6-phosphate) 0.002 ± 0.0003 M
  D-Fructose 6-phosphate + ATP => ADP + D-Fructose 1,6-bisphosphate; activated by Phosphate; cofactor Mg2+; rate law Hill Cooperativity; pH 6.5, 20 °C; concentration(Mg2+) 0.002 M, S_half(D-Fructose 6-phosphate) 0.0011 ± 0.0002 M, Vmax 0.001033 ± 0.0001167 mol s^-1 g^-1, Hill coefficient(D-Fructose 6-phosphate) 1.21, concentration(Phosphate) 0.005 M, concentration(ATP) 0.0005 M, concentration(D-Fructose 6-phosphate) 0 to 0.005 M
  D-Fructose 6-phosphate + ATP => D-Fructose 1,6-bisphosphate + ADP; cofactor Mg2+; rate law Hill Cooperativity; pH 6.5, 20 °C; concentration(D-Fructose 6-phosphate) 0.005 M, S_half(ATP) 9.2e-06 ± 7e-07 M, concentration(ATP) 0 to 0.006 M, Vmax 0.001017 ± 0.0001167 mol s^-1 g^-1, Hill coefficient(ATP) 1, concentration(Mg2+) 0.002 M
  D-Fructose 6-phosphate + ATP => ADP + D-Fructose 1,6-bisphosphate; activated by Phosphate; cofactor Mg2+; rate law Hill Cooperativity; pH 6.5, 20 °C; concentration(Mg2+) 0.002 M, Hill coefficient(ATP) 1.1, concentration(ATP) 0 to 0.006 M, concentration(Phosphate) 0.005 M, S_half(ATP) 8.9e-06 ± 1e-06 M, Vmax 0.001083 ± 0.0001 mol s^-1 g^-1, concentration(D-Fructose 6-phosphate) 0.005 M
  ATP + D-Fructose 6-phosphate => D-Fructose 1,6-bisphosphate + ADP; cofactor Mg2+; rate law Hill Cooperativity; pH 7.2, 20 °C; S_half(D-Fructose 6-phosphate) 0.0023 ± 0.0002 M, Hill coefficient(D-Fructose 6-phosphate) 2.2, Vmax 0.001333 ± 0.0001 mol s^-1 g^-1, concentration(Mg2+) 0.002 M, concentration(ATP) 0.0005 M, concentration(D-Fructose 6-phosphate) 0 to 0.005 M
  D-Fructose 6-phosphate + ATP => D-Fructose 1,6-bisphosphate + ADP; activated by Phosphate; cofactor Mg2+; rate law Hill Cooperativity; pH 7.2, 20 °C; concentration(ATP) 0.0005 M, S_half(D-Fructose 6-phosphate) 0.0003 ± 0.0001 M, Hill coefficient(D-Fructose 6-phosphate) 1.1, concentration(D-Fructose 6-phosphate) 0 to 0.005 M, concentration(Mg2+) 0.002 M, Vmax 3.333e-05 ± 0.00015 mol s^-1 g^-1, concentration(Phosphate) 0.005 M
  ATP + D-Fructose 6-phosphate => ADP + D-Fructose 1,6-bisphosphate; cofactor Mg2+; rate law Hill Cooperativity; pH 7.2, 20 °C; Hill coefficient(ATP) 1, concentration(D-Fructose 6-phosphate) 0.005 M, Vmax 0.0013 ± 8.333e-05 mol s^-1 g^-1, concentration(ATP) 0 to 0.006 M, S_half(ATP) 8.7e-06 ± 5e-07 M, concentration(Mg2+) 0.002 M
  D-Fructose 6-phosphate + ATP => ADP + D-Fructose 1,6-bisphosphate; activated by Phosphate; cofactor Mg2+; rate law Hill Cooperativity; pH 7.2, 20 °C; Hill coefficient(ATP) 1.1, Vmax 0.00175 ± 0.00015 mol s^-1 g^-1, concentration(ATP) 0 to 0.006 M, concentration(Mg2+) 0.002 M, concentration(Phosphate) 0.005 M, concentration(D-Fructose 6-phosphate) 0.005 M, S_half(ATP) 8.4e-06 ± 4e-07 M
  D-Fructose 6-phosphate + ATP => ADP + D-Fructose 1,6-bisphosphate; cofactor Mg2+; rate law Hill Cooperativity; pH 8, 20 °C; Vmax 0.0008333 ± 8.333e-05 mol s^-1 g^-1, S_half(D-Fructose 6-phosphate) 0.0016 ± 0.0002 M, concentration(Mg2+) 0.002 M, concentration(ATP) 0.0005 M, Hill coefficient(D-Fructose 6-phosphate) 1.2, concentration(D-Fructose 6-phosphate) 0 to 0.005 M
  ATP + D-Fructose 6-phosphate => ADP + D-Fructose 1,6-bisphosphate; activated by Phosphate; cofactor Mg2+; rate law Hill Cooperativity; pH 8, 20 °C; Vmax 0.001167 ± 0.0001 mol s^-1 g^-1, concentration(D-Fructose 6-phosphate) 0 to 0.005 M, S_half(D-Fructose 6-phosphate) 0.0009 ± 0.0001 M, concentration(Mg2+) 0.002 M, concentration(ATP) 0.0005 M, Hill coefficient(D-Fructose 6-phosphate) 1, concentration(Phosphate) 0.005 M
  D-Fructose 6-phosphate + ATP => ADP + D-Fructose 1,6-bisphosphate; cofactor Mg2+; rate law Hill Cooperativity; pH 8, 20 °C; Vmax 0.0008167 ± 0.0001 mol s^-1 g^-1, concentration(ATP) 0 to 0.006 M, concentration(D-Fructose 6-phosphate) 0.005 M, Hill coefficient(ATP) 1, concentration(Mg2+) 0.002 M, S_half(ATP) 9e-06 ± 5e-07 M
  ATP + D-Fructose 6-phosphate => ADP + D-Fructose 1,6-bisphosphate; activated by Phosphate; cofactor Mg2+; rate law Hill Cooperativity; pH 8, 20 °C; S_half(ATP) 8.3e-06 ± 8e-07 M, Hill coefficient(ATP) 1, Vmax 0.001167 ± 0.0001333 mol s^-1 g^-1, concentration(Phosphate) 0.005 M, concentration(Mg2+) 0.002 M, concentration(ATP) 0 to 0.006 M, concentration(D-Fructose 6-phosphate) 0.005 M
  ATP + D-Fructose 6-phosphate => ADP + D-Fructose 1,6-bisphosphate; inhibited by Phosphoenolpyruvate; cofactor Mg2+; rate law Hill Cooperativity; pH 7.2, 20 °C; concentration(Mg2+) 0.002 M, Hill coefficient(D-Fructose 6-phosphate) 5.5, concentration(D-Fructose 6-phosphate) 0 to 0.01 M, concentration(ATP) 0.005 M, S_half(D-Fructose 6-phosphate) 0.015 M, concentration(Phosphoenolpyruvate) 0.002 M
  ATP + D-Fructose 6-phosphate => D-Fructose 1,6-bisphosphate + ADP; inhibited by 2-Oxoglutarate; cofactor Mg2+; rate law Hill Cooperativity; pH 7.2, 20 °C; concentration(D-Fructose 6-phosphate) 0 to 0.01 M, concentration(Mg2+) 0.002 M, concentration(ATP) 0.005 M, Hill coefficient(D-Fructose 6-phosphate) 3.5, concentration(2-Oxoglutarate) 0.002 M, S_half(D-Fructose 6-phosphate) 0.0031 M
  D-Fructose 6-phosphate + ATP => D-Fructose 1,6-bisphosphate + ADP; inhibited by Glycerate 3-phosphate; cofactor Mg2+; rate law Hill Cooperativity; pH 7.2, 20 °C; Hill coefficient(D-Fructose 6-phosphate) 2.9, S_half(D-Fructose 6-phosphate) 0.0029 M, concentration(ATP) 0.005 M, concentration(Mg2+) 0.002 M, concentration(Glycerate 3-phosphate) 0.002 M, concentration(D-Fructose 6-phosphate) 0 to 0.01 M
Spinacia oleracea: 6-phosphofructokinase (EC 2.7.1.11), PFK (A1XM06). Source: Purification, microsequencing and cloning of spinach ATP-dependent phosphofructokinase link sequence and function for the plant enzyme (PMID 17229148).
  D-Fructose 6-phosphate + ATP => D-Fructose 1,6-bisphosphate + ADP; tissue leaf; rate law Michaelis-Menten; pH 7.8, 30 °C; Km(D-Fructose 6-phosphate) 0.0017 M, concentration(ATP) 0.0006 M, specific enz. activity 1e-05 katal g^-1, concentration(D-Fructose 6-phosphate) 0.0004 M
  ATP + D-Fructose 6-phosphate => D-Fructose 1,6-bisphosphate + ADP; tissue leaf; rate law Michaelis-Menten; pH 7.8, 30 °C; specific enz. activity 1e-05 katal g^-1, Km(ATP) 8.1e-05 M, concentration(D-Fructose 6-phosphate) 0.0004 M, concentration(ATP) 0.0006 M
Streptococcus thermophilus: 6-phosphofructokinase (EC 2.7.1.11), pfkA (Q9L9E3). Source: Phosphofructokinase from Lactobacteriaceae II. Purification and Properties of Phosphofructokinase from Streptococcus Thermophilus (PMID 6457643).
  ATP + D-Fructose 6-phosphate => D-Fructose 1,6-bisphosphate + ADP; rate law Michaelis-Menten; pH 7, 50 °C; Vmax 0.0089 mol s^-1 g^-1, concentration(ATP) 0.005 M, Km(D-Fructose 6-phosphate) 0.00344 M
  ATP + D-Fructose 6-phosphate => D-Fructose 1,6-bisphosphate + ADP; rate law Michaelis-Menten; pH 7, 50 °C; concentration(D-Fructose 6-phosphate) 0.002 M, Km(ATP) 0.00024 M, Vmax 0.0089 mol s^-1 g^-1
  ATP + D-Fructose 6-phosphate => ADP + D-Fructose 1,6-bisphosphate; rate law Michaelis-Menten; pH 7, 37 °C; Vmax 0.004983 mol s^-1 g^-1, concentration(D-Fructose 6-phosphate) 0.002 M, Km(ATP) 0.00028 M
  D-Fructose 6-phosphate + ATP => D-Fructose 1,6-bisphosphate + ADP; rate law Michaelis-Menten; pH 7, 37 °C; concentration(ATP) 0.005 M, Vmax 0.004983 mol s^-1 g^-1, Km(D-Fructose 6-phosphate) 0.00215 M
  D-Fructose 6-phosphate + ATP => ADP + D-Fructose 1,6-bisphosphate; rate law Michaelis-Menten; pH 7, 25 °C; Km(D-Fructose 6-phosphate) 0.00144 M, Vmax 0.0029 mol s^-1 g^-1, concentration(ATP) 0.005 M
  D-Fructose 6-phosphate + ATP => D-Fructose 1,6-bisphosphate + ADP; rate law Michaelis-Menten; pH 7, 25 °C; Km(ATP) 0.00023 M, concentration(D-Fructose 6-phosphate) 0.002 M, Vmax 0.0029 mol s^-1 g^-1
Streptomyces coelicolor: 6-phosphofructokinase (EC 2.7.1.11), pfkA1 (O08333). Source: Identification of ATP-dependent phosphofructokinase as a regulatory step in the glycolytic pathway of the actinomycete Streptomyces coelicolor A3(2) (PMID 9055413).
  ATP + D-Fructose 6-phosphate => D-Fructose 1,6-bisphosphate + ADP; cofactor Mg2+; concentration(D-Fructose 6-phosphate) 0 to 0.01 M, concentration(ATP) 0.001 M, concentration(Mg2+) 0.005 M, Vmax 0.00275 mol s^-1 g^-1
  ATP + D-Fructose 6-phosphate => ADP + D-Fructose 1,6-bisphosphate; inhibited by Phosphoenolpyruvate; cofactor Mg2+; rate law Hill Cooperativity; pH 7.5, 30 °C; S_half(D-Fructose 6-phosphate) 0.0023 ± 0.0002 M, concentration(D-Fructose 6-phosphate) 0 to 0.01 M, Vmax 0.0008333 mol s^-1 g^-1, concentration(Mg2+) 0.005 M, concentration(Phosphoenolpyruvate) 0.001 M, Hill coefficient(D-Fructose 6-phosphate) 1.65, concentration(ATP) 0.0005 M
  D-Fructose 6-phosphate + ATP => ADP + D-Fructose 1,6-bisphosphate; cofactor Mg2+; rate law Michaelis-Menten; pH 7.5, 30 °C; Km(D-Fructose 6-phosphate) 0.001 ± 7e-05 M, concentration(ATP) 0.0005 M, concentration(Mg2+) 0.005 M, Vmax 0.001917 mol s^-1 g^-1, concentration(D-Fructose 6-phosphate) 0 to 0.01 M
Sus scrofa: 6-phosphofructokinase (EC 2.7.1.11). Source: Phosphofructokinases from porcine liver and kidney and from other mammalin tissues (PMID 124390).
  D-Fructose 6-phosphate + ATP => ADP + D-Fructose 1,6-bisphosphate; tissue liver; pH 7; concentration(unknown compound) 0.0002 to 0.001 mg/ml, concentration(D-Fructose 6-phosphate) 0.0001 M, Vmax 0.001667 mol s^-1 g^-1, Km(ATP) 1e-05 M, concentration(ATP) 2e-06 to 0.01 M
  D-Fructose 6-phosphate + ATP => D-Fructose 1,6-bisphosphate + ADP; tissue liver; pH 8; concentration(D-Fructose 6-phosphate) 0.004 M, Km(ATP) 2.5e-05 M, concentration(ATP) 2e-06 to 0.01 M, concentration(unknown compound) 0.0002 to 0.001 mg/ml, Vmax 0.001667 mol s^-1 g^-1
  D-Fructose 6-phosphate + ATP => D-Fructose 1,6-bisphosphate + ADP; tissue liver; pH 8; concentration(ATP) 2e-06 to 0.01 M, Vmax 0.001667 mol s^-1 g^-1, concentration(AMP) 0.001 M, Km(ATP) 2.5e-05 M, concentration(D-Fructose 6-phosphate) 0.004 M, concentration(unknown compound) 0.0002 to 0.001 mg/ml
  ATP + D-Fructose 6-phosphate => ADP + D-Fructose 1,6-bisphosphate; tissue liver; rate law Hill Cooperativity; pH 7; concentration(AMP) 0.001 M, Hill coefficient(D-Fructose 6-phosphate) 0.9, Vmax 0.001667 mol s^-1 g^-1, concentration(D-Fructose 6-phosphate) 2e-06 to 0.006 M, S_half(D-Fructose 6-phosphate) 2.3e-05 M, concentration(ATP) 0.002 M, concentration(unknown compound) 0.0002 to 0.001 mg/ml
  D-Fructose 6-phosphate + ATP => ADP + D-Fructose 1,6-bisphosphate; tissue liver; rate law Hill Cooperativity; pH 7; S_half(D-Fructose 6-phosphate) 2.3e-05 M, concentration(unknown compound) 0.0002 to 0.001 mg/ml, Hill coefficient(D-Fructose 6-phosphate) 2.8, concentration(ATP) 0.002 M, concentration(D-Fructose 6-phosphate) 2e-06 to 0.006 M, Vmax 0.001667 mol s^-1 g^-1
  ATP + D-Fructose 6-phosphate => ADP + D-Fructose 1,6-bisphosphate; tissue liver; rate law Inhibition; pH 7; concentration(ATP) 2e-06 to 0.01 M, concentration(unknown compound) 0.0002 to 0.001 mg/ml, Ki(ATP) 0.00025 M, concentration(D-Fructose 6-phosphate) 0.0001 M
Thermotoga maritima: 6-phosphofructokinase (EC 2.7.1.11).
  D-Fructose 6-phosphate + ATP => ADP + D-Fructose 1,6-bisphosphate; rate law Hill Cooperativity; pH 7, 75 °C; S_half(D-Fructose 6-phosphate) 0.00072 M, Hill coefficient(D-Fructose 6-phosphate) 2.2, Vmax 0.006 mol s^-1 g^-1, concentration(D-Fructose 6-phosphate) 0.005 M
  ATP + D-Fructose 6-phosphate => ADP + D-Fructose 1,6-bisphosphate; rate law Hill Cooperativity; pH 7, 80 °C; concentration(D-Fructose 6-phosphate) 0.005 M, Hill coefficient(D-Fructose 6-phosphate) 2.2, S_half(D-Fructose 6-phosphate) 0.001 M
  ATP + D-Fructose 6-phosphate => ADP + D-Fructose 1,6-bisphosphate; rate law Michaelis-Menten; pH 7, 75 °C; Vmax 0.006 mol s^-1 g^-1, concentration(ATP) 0.002 M, concentration(D-Fructose 6-phosphate) 0.005 M, Km(ATP) 0.0002 M
  ATP + D-Fructose 6-phosphate => D-Fructose 1,6-bisphosphate + ADP; rate law Hill Cooperativity; recombinant; pH 7, 75 °C; S_half(D-Fructose 6-phosphate) 0.0007 M, Vmax 0.006833 mol s^-1 g^-1, concentration(D-Fructose 6-phosphate) 0.005 M, concentration(ATP) 0.002 M, Hill coefficient(D-Fructose 6-phosphate) 2 to 2.2
  ATP + D-Fructose 6-phosphate => D-Fructose 1,6-bisphosphate + ADP; rate law Michaelis-Menten; recombinant; pH 7, 75 °C; concentration(ATP) 0.002 M, Vmax 0.006833 mol s^-1 g^-1, concentration(D-Fructose 6-phosphate) 0.005 M, Km(ATP) 0.00024 M
  D-Fructose 1,6-bisphosphate + ADP => D-Fructose 6-phosphate + ATP; rate law Michaelis-Menten; recombinant; pH 7, 75 °C; concentration(D-Fructose 1,6-bisphosphate) 0.05 M, concentration(ADP) 0.01 M, Km(ADP) 0.0014 M, Vmax 0.0002167 mol s^-1 g^-1
  ADP + D-Fructose 1,6-bisphosphate => D-Fructose 6-phosphate + ATP; rate law Michaelis-Menten; recombinant; pH 7, 75 °C; Vmax 0.0002167 mol s^-1 g^-1, concentration(D-Fructose 1,6-bisphosphate) 0.05 M, concentration(ADP) 0.01 M, Km(D-Fructose 1,6-bisphosphate) 0.0076 M
  ATP + D-Fructose 6-phosphate => D-Fructose 1,6-bisphosphate + ADP; rate law Hill Cooperativity; pH 7, 50 °C; concentration(D-Fructose 6-phosphate) 0.005 M, Hill coefficient(D-Fructose 6-phosphate) 1.6, Vmax 0.001083 mol s^-1 g^-1
Thermotoga maritima: 6-phosphofructokinase (EC 2.7.1.11), pfkA (Q9WY52). Source: Thermotoga maritima phosphofructokinases: expression and characterization of two unique enzymes (PMID 11133978).
  D-Fructose 6-phosphate + ATP => ADP + D-Fructose 1,6-bisphosphate; recombinant; pH 7.8, 50 °C; Km(ATP) 9e-06 M, concentration(D-Fructose 6-phosphate) 0.003 M, Vmax/Km(ATP) 800 katal M^-1 g^-1, Vmax 0.0072 katal g^-1, concentration(ATP) 0.0005 M
  D-Fructose 6-phosphate + ATP => ADP + D-Fructose 1,6-bisphosphate; recombinant; pH 7.8, 50 °C; concentration(ATP) 0.0005 M, Km(D-Fructose 6-phosphate) 0.000437 M, Vmax/Km(D-Fructose 6-phosphate) 683.3 katal M^-1 g^-1, concentration(D-Fructose 6-phosphate) 0.003 M, Vmax 0.007733 katal g^-1
  D-Fructose 6-phosphate + ATP => D-Fructose 1,6-bisphosphate + ADP; recombinant; pH 7.8, 50 °C; concentration(ATP) 0.0005 M, concentration(Diphosphate) 1e-05 M, Km(D-Fructose 6-phosphate) 0.000436 M, concentration(D-Fructose 6-phosphate) 0.003 M, Vmax/Km(D-Fructose 6-phosphate) 5.667 katal M^-1 g^-1, Vmax 0.002467 katal g^-1
  D-Fructose 6-phosphate + ATP => ADP + D-Fructose 1,6-bisphosphate; recombinant; pH 7.8, 50 °C; concentration(D-Fructose 6-phosphate) 0.003 M, concentration(ATP) 0.0005 M, concentration(Diphosphate) 2.5e-05 M, Vmax/Km(D-Fructose 6-phosphate) 3 katal M^-1 g^-1, Km(D-Fructose 6-phosphate) 0.000749 M, Vmax 0.002267 katal g^-1
  ATP + D-Fructose 6-phosphate => D-Fructose 1,6-bisphosphate + ADP; recombinant; pH 7.8, 50 °C; Km(D-Fructose 6-phosphate) 0.000983 M, Vmax 0.004267 katal g^-1, concentration(ATP) 0.0005 M, concentration(Triphosphate) 5e-05 M, concentration(D-Fructose 6-phosphate) 0.003 M, Vmax/Km(D-Fructose 6-phosphate) 4.333 katal M^-1 g^-1
  ATP + D-Fructose 6-phosphate => D-Fructose 1,6-bisphosphate + ADP; recombinant; pH 7.8, 50 °C; Vmax/Km(D-Fructose 6-phosphate) 3.333 katal M^-1 g^-1, Vmax 0.004633 katal g^-1, concentration(ATP) 0.0005 M, concentration(Polyphosphate) 5e-05 M, Km(D-Fructose 6-phosphate) 0.001376 M, concentration(D-Fructose 6-phosphate) 0.003 M
  ATP + D-Fructose 6-phosphate => D-Fructose 1,6-bisphosphate + ADP; recombinant; pH 7.8, 50 °C; Vmax 0.003733 katal g^-1, Vmax/Km(D-Fructose 6-phosphate) 4.833 katal M^-1 g^-1, concentration(Citrate) 1e-05 M, concentration(ATP) 0.0005 M, concentration(D-Fructose 6-phosphate) 0.003 M, Km(D-Fructose 6-phosphate) 7.65e-05 M
  ATP + D-Fructose 6-phosphate => D-Fructose 1,6-bisphosphate + ADP; recombinant; pH 7.8, 50 °C; Km(D-Fructose 6-phosphate) 0.000315 M, concentration(D-Fructose 6-phosphate) 0.003 M, concentration(ATP) 0.0005 M, concentration(Phosphoenolpyruvate) 1e-05 M, Vmax/Km(D-Fructose 6-phosphate) 13.67 katal M^-1 g^-1, Vmax 0.004333 katal g^-1

Reaction: ATP + D-Fructose 6-phosphate <-> ADP + D-Fructose 1,6-bisphosphate (SABIO-RK)